Simplified overview of canonical Wnt signaling pathway activation
Review Article: Is Wnt Signaling an Attractive Target for the Treatment of Osteoarthritis?. Rik J. Lories, et al. Rheumatol Ther. 2020 Jun;7(2):259-270. PMC7211213, Fig. 1

Simplified overview of canonical Wnt signaling pathway activation. Wnt ligands interact with Frizzled receptors and LRP5/6 co-receptors, which leads to the inactivation of the multi-protein beta-catenin destruction complex. This allows beta-catenin to accumulate within the cytoplasm and to translocate to the nucleus. Here, beta-catenin associates with transcription factors of the TCF/LEF family that bind to Wnt target gene promotors

Possible Homo sapiens genes, matched automatically to the figure's text: GSK3B, CTNNB1, APC
